HSD11B1 (11-beta-hydroxysteroid dehydrogenase 1, P28845), Homo sapiens

Lipid metabolism enzyme curated in SwissLipids (SLP:000000809). Curated reactions: 2.

- NADP+ + corticosterone => 21-hydroxypregn-4-ene-3,11,20-trione + H+ + NADPH [RHEA:42201]
- 11-dehydrocorticosterone + NADPH + H(+) => corticosterone + NADP(+) [RHEA:42202]